Organism: Homo sapiens
Source: DIANA-TarBase

Experimentally supported targets (86):
ADAMTS9 ADNP AKAP11 AP1G1 ARMC8 ATP1B1 BCL2 CCNJ CCNY CCT2 CD81 CDKN1A CHGA CNNM2 COG8 COQ3 CRBN CTNNB1 CTNND1 DDX3X DICER1 DIPK1A ELF3 ENPP4 ETV1
FAT1 FUS GCLM HELLS IAPP IFFO2 INPP5A IRF4 KCTD7 KIF3A KIF5C KMT2E KPNA2 LIN52 MMGT1 MRGBP MRPS22 NHLRC2 NUFIP2 OTOGL PDE7A PDE8B PIK3R3 PIM1 PLEKHA1
PLS1 POLH POU2F1 PRDM2 PRSS23 PTGS2 RANBP9 RORB RTN4 SACM1L SAMD4B SEC24C SEMA6D SLC44A1 SLC7A8 SNX31 SPAG1 SPPL2A SST ST7 STYX THUMPD3 TLK1 TMEM192 TPM4
TTN UBE2D3 UBTD2 UNC13B USP7 ZC3H6 ZNF140 ZNF24 ZNF629 ZNF800 ZSCAN29

microRNA: hsa-miR-582-5p
